Pathway: N(7)-methylguanine-tRNA biosynthesis
Organism: Buchnera aphidicola subsp. Schizaphis graminum (strain Sg)

Class: tRNA modification

Member: tRNA (guanine-N(7)-)-methyltransferase, gene trmB (BUsg_533), UniProt Q8K927, EC 2.1.1.33
  guanosine(46) in tRNA + S-adenosyl-L-methionine = N(7)-methylguanosine(46) in tRNA + S-adenosyl-L-homocysteine [RHEA:42708]
  Evidence for the pathway: by sequence model
